Tirapazamine
Homo sapiens, Comparative Toxicogenomics Database, MeSH D000077704

Tirapazamine results in increased expression of:
- CDKN1A, TP53 (PMID 15814660)

Interactions in context:
- POR protein promotes the reaction [CYP2B6 protein results in increased susceptibility to Tirapazamine] (PMID 10919648)
- TP53 results in increased susceptibility to Tirapazamine (PMID 15814660)

Effects on cell and tissue processes:
- Tirapazamine results in increased apoptotic process, in Neurons, Cell Line, Tumor (PMID 15814660)
- TP53 affects the reaction [Tirapazamine results in increased apoptotic process], in Neurons, Cell Line, Tumor (PMID 15814660)
- Acetylcysteine inhibits the reaction [Tirapazamine results in decreased regulation of mitochondrial membrane potential], in Neurons, Cell Line, Tumor (PMID 15814660)
- Tirapazamine results in decreased regulation of mitochondrial membrane potential, in Neurons, Cell Line, Tumor (PMID 15814660)
- TP53 affects the reaction [Tirapazamine results in decreased regulation of mitochondrial membrane potential], in Neurons, Cell Line, Tumor (PMID 15814660)
